Ortholog: ashwin
KEGG ortholog K15432
Symbol: ASW

## Functional classification
KEGG Orthology (KO) > Brite Hierarchies > Protein families: genetic information processing > Transfer RNA biogenesis
Transfer RNA biogenesis > Eukaryotic type > tRNA spricing factors > tRNA splicing ligase complex

## Genes in model organisms
Homo sapiens (human): TSLIG2
Mus musculus (house mouse): AI597479
Rattus norvegicus (rat): Tslig2
Danio rerio (zebrafish): si:dkeyp-118h3.6

## References
Patil SS et al. Novel gene ashwin functions in Xenopus cell survival and anteroposterior patterning. Dev Dyn 235:1895-907 (2006) doi:10.1002/dvdy.20834
